Koduru2022 - Lactobacillus plantarum ATCC8014 (BioModels MODEL2210190006): Glycolysis / Gluconeogenesis
Organism: Lactiplantibacillus plantarum
24 reactions and 27 genes.

- ATP + D-Fructose → ADP + D-Fructose 6-phosphate + H+ in the cytoplasm. fructokinase (EC 2.7.1.56), encoded by COBRAProtein269 or COBRAProtein270.
- ATP + D-Fructose 6-phosphate → ADP + D-Fructose 1,6-bisphosphate + H+ in the cytoplasm. phosphofructokinase (EC 2.7.1.11), encoded by COBRAProtein527.
- D-Fructose 1,6-bisphosphate ⇌ Dihydroxyacetone phosphate + Glyceraldehyde 3-phosphate in the cytoplasm. fructose-bisphosphate aldolase (EC 4.1.2.13), encoded by COBRAProtein250.
- Dihydroxyacetone phosphate ⇌ Glyceraldehyde 3-phosphate in the cytoplasm. triose-phosphate isomerase (EC 5.3.1.1), encoded by COBRAProtein693.
- Glyceraldehyde 3-phosphate + NAD+ + Phosphate ⇌ 3-Phospho-D-glyceroyl phosphate + H+ + NADH in the cytoplasm. glyceraldehyde-3-phosphate dehydrogenase (NAD) (EC 1.2.1.12), encoded by COBRAProtein298.
- 3-Phospho-D-glyceroyl phosphate + ADP ⇌ 3-Phospho-D-glycerate + ATP in the cytoplasm. phosphoglycerate kinase (EC 2.7.2.3), encoded by COBRAProtein551.
- 3-Phospho-D-glycerate ⇌ D-Glycerate 2-phosphate in the cytoplasm. phosphoglycerate mutase (EC 5.4.2.1), encoded by COBRAProtein556 or COBRAProtein558 or COBRAProtein559 or COBRAProtein561 or COBRAProtein562 or COBRAProtein563 or COBRAProtein564 or COBRAProtein565 or COBRAProtein557 or COBRAProtein560.
- D-Glycerate 2-phosphate ⇌ H2O + Phosphoenolpyruvate in the cytoplasm. enolase (EC 4.2.1.11), encoded by COBRAProtein243 or COBRAProtein244.
- ADP + H+ + Phosphoenolpyruvate → ATP + Pyruvate in the cytoplasm. pyruvate kinase (EC 2.7.1.40), encoded by COBRAProtein625.
- dADP + H+ + Phosphoenolpyruvate ⇌ dATP + Pyruvate in the cytoplasm. dATP:pyruvate O2-phosphotransferase (EC 2.7.1.40), encoded by COBRAProtein625.
- dGDP + H+ + Phosphoenolpyruvate ⇌ dGTP + Pyruvate in the cytoplasm. dATP:pyruvate O2-phosphotransferase (EC 2.7.1.40), encoded by COBRAProtein625.
- H+ + Phosphoenolpyruvate + UDP → Pyruvate + UTP in the cytoplasm. pyruvate kinase (EC 2.7.1.40), encoded by COBRAProtein625.
- GDP + H+ + Phosphoenolpyruvate → GTP + Pyruvate in the cytoplasm. pyruvate kinase (EC 2.7.1.40), encoded by COBRAProtein625.
- CDP + H+ + Phosphoenolpyruvate → CTP + Pyruvate in the cytoplasm. pyruvate kinase (EC 2.7.1.40), encoded by COBRAProtein625.
- H+ + IDP + Phosphoenolpyruvate → ITP + Pyruvate in the cytoplasm. pyruvate kinase (EC 2.7.1.40), encoded by COBRAProtein625.
- D-Fructose 1,6-bisphosphate + H2O → D-Fructose 6-phosphate + Phosphate in the cytoplasm. fructose-bisphosphatase (EC 3.1.3.11), encoded by COBRAProtein468.
- D-Glucose 6-phosphate ⇌ D-Fructose 6-phosphate in the cytoplasm. glucose-6-phosphate isomerase (EC 5.3.1.9), encoded by COBRAProtein282.
- H2O + cellobiose6p → D-Glucose 6-phosphate + D-Glucose in the cytoplasm. 6-phospho-beta-glucosidase (EC 3.2.1.86), encoded by COBRAProtein863 or COBRAProtein863 or COBRAProtein863 or COBRAProtein863 or COBRAProtein863 or COBRAProtein863 or COBRAProtein863 or COBRAProtein863 or COBRAProtein863 or COBRAProtein863 or COBRAProtein863.
- D-Glucose 6-phosphate ⇌ beta-D-glucose 6-phosphate in the cytoplasm. Glucose-6-phosphate isomerase (EC 5.3.1.9), encoded by COBRAProtein282.
- beta-D-glucose 6-phosphate → D-Fructose 6-phosphate in the cytoplasm. Glucose-6-phosphate isomerase (EC 5.3.1.9), encoded by COBRAProtein282. Closed in the default model.
- beta-D-glucose 6-phosphate ⇌ beta-D-Glucose 1-phosphate in the cytoplasm. b-phosphoglucomutase (EC 5.4.2.6), encoded by COBRAProtein567 or COBRAProtein568.
- D-Glucose 1-phosphate ⇌ D-Glucose 6-phosphate in the cytoplasm. phosphoglucomutase (EC 5.4.2.2), encoded by COBRAProtein566.
- ATP + D-Glucose → ADP + D-Glucose 6-phosphate + H+ in the cytoplasm. hexokinase (D-glucose:ATP) (EC 2.7.1.2), encoded by COBRAProtein376.
- ATP + D-Mannose → ADP + D-Mannose 6-phosphate in the cytoplasm. hexokinase (mannose:ATP), encoded by COBRAProtein376.